EC 6.2.1.3: long-chain-fatty-acid-CoA ligase (BRENDA) (part 5 of 6)
Reaction: ATP + a long-chain fatty acid + CoA = AMP + diphosphate + an acyl-CoA

Protein in Yarrowia lipolytica: 2 enzyme forms: long-chain acyl-CoA synthetase I and long-chain acyl-CoA synthetase II [Hosaka 1981]
Natural substrates and products in Yarrowia lipolytica: ATP + long-chain carboxylic acid + CoA -> ? (acyl-CoA synthetase I is responsible for the production of long-chain acyl-CoA that is utilized solely for the synthesis of cellular lipids, while the acyl-CoA synthetase II provides long-chain acyl-CoA that is exclusively degraded via beta-oxidation) [Hosaka 1981]
Substrates and products in Yarrowia lipolytica: ATP + decanoate + CoA -> AMP + diphosphate + decanoyl-CoA (ineffective) [Hosaka 1981]; ATP + fatty acid + 4'-phosphopantetheine -> AMP + diphosphate + acyl-4'-phosphopantetheine [Hosaka 1981]; ATP + fatty acid + dephospho-CoA -> AMP + diphosphate + acyl-dephospho-CoA [Hosaka 1981]; ATP + fatty acid + N6-etheno-CoA -> AMP + diphosphate + acyl-N6-etheno-CoA [Hosaka 1981]; ATP + fatty acid + pantetheine -> AMP + diphosphate + acyl-pantetheine [Hosaka 1981]; ATP + long-chain carboxylic acid + CoA -> AMP + diphosphate + long-chain acyl-CoA (utilizes straight-chain fatty acids with 14-18 carbon atoms regardless of the degree of unsaturation. Straight-chain fatty acids containing more than 18 or fewer than 14 carbon atoms, as well as 16-hydroxypalmitic acid and hexadecanedioic acid are ineffective. Acyl-CoA synthetase II has a broader fatty acid specificity than acyl-CoA synthetase I. The effective substrates include long-chain dicarboxylic acids) [Hosaka 1981]; ATP + octanoate + CoA -> AMP + diphosphate + octanoyl-CoA (ineffective) [Hosaka 1981]; ATP + oleate + CoA -> AMP + diphosphate + oleoyl-CoA [Hosaka 1981]; ATP + palmitate + CoA -> AMP + diphosphate + palmitoyl-CoA [Hosaka 1981]; dATP + fatty acid + CoA -> dAMP + diphosphate + acyl-CoA [Hosaka 1981]
Activators (+) in Yarrowia lipolytica: phosphatidylcholine (absolute requirement, acyl-CoA synthetase II) [Hosaka 1981]; phosphatidylethanolamine (slight stimulation, acyl-CoA synthetase II) [Hosaka 1981]; phosphatidylserine (slight stimulation, acyl-CoA synthetase II) [Hosaka 1981]
KM in Yarrowia lipolytica: 0.042 mM for CoA [Hosaka 1981]; 0.11 mM for dephospho-CoA [Hosaka 1981]; 0.5 mM for ATP (N6-etheno-CoA) [Hosaka 1981]; 2.5 mM for pantetheine [Hosaka 1981]; 3.3 mM for 4'-phosphopantetheine [Hosaka 1981]
Specific activity in Yarrowia lipolytica: 10.8 µmol/min/mg [Hosaka 1981]
Localisation in Yarrowia lipolytica: microbody (enzyme form acyl-CoA synthetase II) [Hosaka 1981]; microsome (enzyme form acyl-CoA synthetase I) [Hosaka 1981]; mitochondrion (enzyme form acyl-CoA synthetase I) [Hosaka 1981]
Subunits in Yarrowia lipolytica: x * 84000, SDS-PAGE, enzyme form acyl-CoA synthetase I [Hosaka 1981]
Molecular weight in Yarrowia lipolytica: 84000 Da (x * 84000, SDS-PAGE, enzyme form acyl-CoA synthetase I) [Hosaka 1981]
pH optimum in Yarrowia lipolytica: 7.1-9.6 [Hosaka 1981]
Storage in Yarrowia lipolytica: -70°C, stable for at least 1 month [Hosaka 1981]

Protein in Trypanosoma brucei: studied in [Jiang 2001, Jiang 2004]
Substrates and products in Trypanosoma brucei: ATP + arachidonate + CoA -> AMP + diphosphate + arachidonoyl-CoA [Jiang 2001]; ATP + decanoate + CoA -> AMP + diphosphate + decanoyl-CoA [Jiang 2001]; ATP + decenoate + CoA -> AMP + diphosphate + decenoyl-CoA [Jiang 2001]; ATP + docosahexaenoate + CoA -> AMP + diphosphate + docosahexaenoyl-CoA [Jiang 2001]; ATP + docosenoate + CoA -> AMP + diphosphate + docosenoyl-CoA [Jiang 2001]; ATP + dodecanoate + CoA -> AMP + diphosphate + dodecanoyl-CoA [Jiang 2001]; ATP + heptadecanoate + CoA -> AMP + diphosphate + heptadecanoyl-CoA [Jiang 2001]; ATP + hexadecanoate + CoA -> AMP + diphosphate + hexadecanoyl-CoA [Jiang 2001]; ATP + linoleic acid + CoA -> AMP + diphosphate + linoleoyl-CoA [Jiang 2001]; ATP + octadecanoate + CoA -> AMP + diphosphate + octadecanoyl-CoA [Jiang 2001]; ATP + oleic acid + CoA -> AMP + diphosphate + oleoyl-CoA [Jiang 2001]; ATP + pentadecanoate + CoA -> AMP + diphosphate + pentadecanoyl-CoA [Jiang 2001]; ATP + tetradecanoate + CoA -> AMP + diphosphate + tetradecanoyl-CoA [Jiang 2001]; ATP + tridecanoate + CoA -> AMP + diphosphate + tridecanoyl-CoA [Jiang 2001]; ATP + undecanoate + CoA -> AMP + diphosphate + undecanoyl-CoA [Jiang 2001]; TbACS1 prefers saturated fatty acids in the range undecanoate to tetradecanoate, TbACS3 and 4, which have 95% sequence identity, have similar specificities favouring fatty acids between tetradecanoate and heptadecanoate. In addition TbACS1, 3 and 4 function well with a variety of unsaturated fatty acids [Jiang 2001]
kcat in Trypanosoma brucei: 0.5 s-1 for tetradecanoate (enzyme TbACS1) [Jiang 2001]; 1.1 s-1 for tetradecanoate (enzyme TbACS3) [Jiang 2001]; 1.2 s-1 for tetradecanoate (enzyme TbACS4) [Jiang 2001]
Cloning in Trypanosoma brucei: expression in Escherichia coli [Jiang 2001]
Names used in Trypanosoma brucei: TbACS1 [Jiang 2001]; TbACS3 [Jiang 2001, Jiang 2004]; TbACS4 [Jiang 2001]; fatty acyl-CoA synthetase [Jiang 2004]

Protein in Plasmodium knowlesi: studied in [Beaumelle 1988]
Substrates and products in Plasmodium knowlesi: ATP + arachidonate + CoA -> AMP + diphosphate + arachidonoyl-CoA [Beaumelle 1988]; ATP + linoleate + CoA -> AMP + diphosphate + linoleoyl-CoA [Beaumelle 1988]; ATP + oleate + CoA -> AMP + diphosphate + oleoyl-CoA [Beaumelle 1988]; ATP + palmitate + CoA -> AMP + diphosphate + palmitoyl-CoA [Beaumelle 1988]; ATP + stearate + CoA -> AMP + diphosphate + stearoyl-CoA [Beaumelle 1988]
Metals and ions in Plasmodium knowlesi: Mg2+ (required) [Beaumelle 1988]; Mg2+ (Km: 1.554) [Beaumelle 1988]
Inhibitors (-) in Plasmodium knowlesi: ATP (above 13.3 mM) [Beaumelle 1988]; diphosphate (low inhibition of oleoyl-CoA synthesis) [Beaumelle 1988]; oleoyl-CoA (inhibition of oleoyl-CoA synthesis) [Beaumelle 1988]
KM in Plasmodium knowlesi: 0.011 mM for palmitate [Beaumelle 1988]; 0.028 mM for stearate [Beaumelle 1988]; 0.03 mM for oleate [Beaumelle 1988]; 0.041 mM for linoleate [Beaumelle 1988]; 0.048 mM for CoA [Beaumelle 1988]; 0.059 mM for arachidonate [Beaumelle 1988]; 0.73 mM for ATP [Beaumelle 1988]
Source tissue in Plasmodium knowlesi: erythrocyte (of Macaca mulatta or Macaca fascicularis infected with Plasmodium knowlesi) [Beaumelle 1988]
pH optimum in Plasmodium knowlesi: 7.5-8.5 [Beaumelle 1988]
pH range in Plasmodium knowlesi: 6.5-8.8 (6.5: about 50% of maximal activity, 8.8: about 70% of maximal activity) [Beaumelle 1988]
Thermal stability in Plasmodium knowlesi: 45 °C (half-life of palmitoyl-CoA synthetase activity: 18 min, half-life of oleoyl-CoA synthetase activity: 4 min, half-life of arachidonyl-CoA synthetase activity: 49 min) [Beaumelle 1988]

Protein in Nannochloropsis gaditana: S5PTC7 [Zheng 2014]
Natural substrates and products in Nannochloropsis gaditana: ATP + a long-chain fatty acid + CoA -> AMP + diphosphate + a long-chain acyl-CoA (the enzyme can elongate and desaturate fatty acids up to 22:6) [Zheng 2014]
Substrates and products in Nannochloropsis gaditana: ATP + arachidonate + CoA -> AMP + diphosphate + arachidonoyl-CoA [Zheng 2014]; ATP + dihomo-gamma-linolenate + CoA -> AMP + diphosphate + dihomo-gamma-linolenoyl-CoA [Zheng 2014]; ATP + docosahexaenoate + CoA -> AMP + diphosphate + docosahexaenoyl-CoA (second best substrate) [Zheng 2014]; ATP + eicosadienoate + CoA -> AMP + diphosphate + eicosadienoyl-CoA [Zheng 2014]; ATP + eicosapentaenoate + CoA -> AMP + diphosphate + eicosapentaenoyl-CoA (best substrate) [Zheng 2014]; ATP + oleate + CoA -> AMP + diphosphate + oleoyl-CoA [Zheng 2014]; ATP + palmitate + CoA -> AMP + diphosphate + palmitoyl-CoA [Zheng 2014]; ATP + palmitoleate + CoA -> AMP + diphosphate + palmitoleoyl-CoA [Zheng 2014]; ATP + stearate + CoA -> AMP + diphosphate + stearoyl-CoA [Zheng 2014]; low activity with caprate, laurate, myristate, eicosanoate, and docosanoate [Zheng 2014]
Cofactors in Nannochloropsis gaditana: ATP [Zheng 2014]
Expression in Nannochloropsis gaditana: up-regulated (enzyme transcription is up-regulated when treated by nitrogen and iron excess and at 15 and 35°C) [Zheng 2014]
Subunits in Nannochloropsis gaditana: x * 71000, calculated from amino acid sequence [Zheng 2014]
pI in Nannochloropsis gaditana: 7.8 (calculated from amino acid sequence) [Zheng 2014]
Cloning in Nannochloropsis gaditana: expressed in Saccharomyces cerevisiae [Zheng 2014]
Names used in Nannochloropsis gaditana: LACS [Zheng 2014]; Long-chain acyl-coenzyme A synthetase [Zheng 2014]

Protein in Glycine max: cultivar Williams 79 [Yu 2014]
Natural substrates and products in Glycine max: ATP + a long-chain fatty acid + CoA -> AMP + diphosphate + a long-chain acyl-CoA [Yu 2014]
Substrates and products in Glycine max: ATP + erucate + CoA -> AMP + diphosphate + erucoyl-CoA [Yu 2014]; ATP + myristate + CoA -> AMP + diphosphate + myristoyl-CoA [Yu 2014]; ATP + oleate + CoA -> AMP + diphosphate + oleoyl-CoA [Yu 2014]; ATP + palmitate + CoA -> AMP + diphosphate + palmitoyl-CoA [Yu 2014]; ATP + stearate + CoA -> AMP + diphosphate + stearoyl-CoA [Yu 2014]; low activity with laurate [Yu 2014]
Cofactors in Glycine max: ATP [Yu 2014]
Function in Glycine max: physiological function (isoform ACSL2 takes part in fatty acid and lipid degradation) [Yu 2014]
Expression in Glycine max: up-regulated (isoform ACSL2 is highly expressed in germinating seedling and strongly induced 1 day after imbibition) [Yu 2014]
Localisation in Glycine max: peroxisome [Yu 2014]
Source tissue in Glycine max: flower [Yu 2014]; leaf (high expression in young leaf) [Yu 2014]; seed [Yu 2014]; seedling (highest expression) [Yu 2014]
Cloning in Glycine max: expressed in Nicotiana benthamiana and Saccharomyces cerevisiae strain YB525 [Yu 2014]
Names used in Glycine max: ACSL2 [Yu 2014]; long-chain acyl-CoA synthetase [Yu 2014]

Protein in Photinus pyralis: studied in [Oba 2005, Oba 2003]; P08659 (North American firefly) [Day 2008]
Natural substrates and products in Photinus pyralis: luciferin + O2 + ATP -> oxidized luciferin + CO2 + H2O + AMP + diphosphate + hv (the enzyme in peroxisomes may keep the catalytic functions in bioluminescence and fatty acid metabolism) [Oba 2003]; firefly luciferase has two catalytic functions, it can act as a monooxygenase, luciferase, EC 1.13.12.7, but can also synthesize a long-chain fatty acyl-CoA from various long-chain fatty acids in the presence of ATP, CoA and Mg2+ [Day 2008]
Substrates and products in Photinus pyralis: decanoic acid + ATP + CoA -> decanoyl-CoA + AMP + diphosphate [Oba 2005]; lauric acid + ATP + CoA -> lauroyl-CoA + AMP + diphosphate [Oba 2005]; no fatty acyl-CoA synthetase activity with octanoic acid and palmitic acid [Oba 2005]; myristic acid + ATP + CoA -> myristoyl-CoA + AMP + diphosphate [Oba 2005]; luciferin + O2 + ATP -> oxidized luciferin + CO2 + H2O + AMP + diphosphate + hv [Oba 2003]
Metals and ions in Photinus pyralis: Mg2+ (required) [Oba 2003]
KM in Photinus pyralis: 0.00741 mM for lauric acid [Oba 2005]
kcat in Photinus pyralis: 0.278 s-1 for lauric acid [Oba 2005]
Localisation in Photinus pyralis: peroxisome [Oba 2003]
Cloning in Photinus pyralis: DNA and amino acid sequence determination and analysis, phylogenetic analysis, overview [Day 2008]
Names used in Photinus pyralis: fatty acyl-CoA synthetase [Day 2008]; luciferase-like protein [Day 2008]; the enzyme is a part of a larger AMP-forming superfamily [Day 2008]; PhpLL1 [Day 2008]

Protein in Pseudomonas aeruginosa: studied in [Tomoda 1987]; fadD2 (Q9HYU3), fadD1 (Q9HYU4) (fadD2 (Q9HYU3): FadD2; gene FadD2; fadD1 (Q9HYU4): FadD1; gene FadD1) [Kang 2010]
Natural substrates and products in Pseudomonas aeruginosa: FadD1 has a substrate preference for long-chain fatty acids, while FadD2 prefers shorter-chain fatty acids [Kang 2010]
Substrates and products in Pseudomonas aeruginosa: ATP + linoleate + CoA -> AMP + diphosphate + linoleoyl-CoA [Tomoda 1987]; ATP + oleate + CoA -> AMP + diphosphate + oleoyl-CoA [Tomoda 1987]
Inhibitors (-) in Pseudomonas aeruginosa: Triacsin A (non-competitive with respect to ATP and coenzyme A) [Tomoda 1987]
KM in Pseudomonas aeruginosa: 0.041 mM for linoleate (ATP, , oleate activation) [Tomoda 1987]; 0.101 mM for oleic acid [Tomoda 1987]; 1.93 mM for coenzyme A (oleate activation) [Tomoda 1987]
Function in Pseudomonas aeruginosa: malfunction (when compared to the wild-type strain, the fadD2 mutant exhibits decreased production of lipase, protease, rhamnolipid and phospholipase, and retardation of both swimming and swarming motilities. Interestingly, fadD1 mutant shows only increased swarming motility. Growth analysis of the fadD mutants show noticeable deficiencies in utilizing fatty acids and phosphatidylcholine as the sole carbon source, altered swimming and swarming motility of fadD mutants) [Kang 2010]
Variants in Pseudomonas aeruginosa: construction of fadD1 mutants, phenotype, overview [Kang 2010]
Subunits in Pseudomonas aeruginosa: FadDs contain ATP/AMP signature and FA-binding motifs [Kang 2010]
Cloning in Pseudomonas aeruginosa: gene fadD1, DNA and amino acid sequence determination, genetic organization, complemention of Escherichia coli strain fadD-/fadR- strain E2011. SMART mapping of the transcriptional start site for fadD1 [Kang 2010]; gene fadD2, DNA and amino acid sequence determination, genetic organization, complemention of Escherichia coli strain fadD-/fadR- strain E2011. SMART mapping of the transcriptional start site fadD1 [Kang 2010]
Names used in Pseudomonas aeruginosa: Acyl-CoA synthetase [Kang 2010]; FAdD [Kang 2010]

Protein in Sus scrofa: Iberian Guadyerbas x Landrace cross breed [Mercade 2006]
Substrates and products in Sus scrofa: ATP + fatty acid + dephospho-CoA -> AMP + diphosphate + acyl-dephospho-CoA [Mercade 2006]
Cofactors in Sus scrofa: ATP [Mercade 2006]
Source tissue in Sus scrofa: adipose tissue [Mercade 2006]; brain [Mercade 2006]; heart [Mercade 2006]; liver [Mercade 2006]; lung [Mercade 2006]; ovary [Mercade 2006]; skeletal muscle [Mercade 2006]; spleen [Mercade 2006]; stomach [Mercade 2006]; testis [Mercade 2006]; uterus [Mercade 2006]
Names used in Sus scrofa: ACSL4 [Mercade 2006]; long-chain acyl-CoA synthetase [Mercade 2006]

Protein in Luciola cruciata: studied in [Oba 2005, Oba 2003]
Natural substrates and products in Luciola cruciata: luciferin + O2 + ATP -> oxidized luciferin + CO2 + H2O + AMP + diphosphate + hv (the enzyme in peroxisomes may keep the catalytic functions in bioluminescence and fatty acid metabolism) [Oba 2003]
Substrates and products in Luciola cruciata: decanoic acid + ATP + CoA -> decanoyl-CoA + AMP + diphosphate [Oba 2005]; lauric acid + ATP + CoA -> lauroyl-CoA + AMP + diphosphate [Oba 2005]; no fatty acyl-CoA synthetase activity with octanoic acid and palmitic acid [Oba 2005]; myristic acid + ATP + CoA -> myristoyl-CoA + AMP + diphosphate [Oba 2005]; arachidonic acid + ATP + CoA -> arachidonoyl-CoA + AMP + diphosphate [Oba 2003]; linoleic acid + ATP + CoA -> linoleoyl-CoA + AMP + diphosphate [Oba 2003]; linolenic acid + ATP + CoA -> linolenoyl-CoA + AMP + diphosphate [Oba 2003]; luciferin + O2 + ATP -> oxidized luciferin + CO2 + H2O + AMP + diphosphate + hv [Oba 2003]; oleic acid + ATP + CoA -> oleoyl-CoA + AMP + diphosphate [Oba 2003]
Metals and ions in Luciola cruciata: Mg2+ (required) [Oba 2003]
KM in Luciola cruciata: 0.0163 mM for lauric acid [Oba 2005]
kcat in Luciola cruciata: 0.651 s-1 for lauric acid [Oba 2005]
Localisation in Luciola cruciata: peroxisome [Oba 2003]

Protein in Aspergillus nidulans: gene faaB or AN8280.3 encoding isozyme FaaB [Reiser 2010]
Function in Aspergillus nidulans: Aspergillus nidulans contains six possible fatty acyl-CoA synthetases with FaaB being the major synthetase for fatty acid degradation. Deletion of faaB leads to growth defects on fatty acids but does not affect the induction of genes involved in boxidation [Reiser 2010]
Expression in Aspergillus nidulans: up-regulated (FaaB but not FaaA is induced in the presence of both sort-chain fatty acids and long-chain fatty acids) [Reiser 2010]
Localisation in Aspergillus nidulans: peroxisome (FaaB) [Reiser 2010]
Variants in Aspergillus nidulans: generation of fatA, fatB, fatC and fatD deletion strains. Deletion of faaB leads to growth defects on fatty acids but does not affect the induction of genes involved in beta-oxidation, phenotype, overview [Reiser 2010]
Cloning in Aspergillus nidulans: gene faaB or AN8280.3, DNA and amino acid sequence determination and analysis. The faaBD strain is complemented by transformation with a plasmid containing the original gene and its flanking region as well as an Aspergillus fumigatus riboB marker gene, pKR7320, and riboflavin prototrophic transformants are selected. Expression of GFP-fusion proteins GFP-FaaA and GFPFaaB [Reiser 2010]
Names used in Aspergillus nidulans: FaaA [Reiser 2010]; FaaB [Reiser 2010]; FatA [Reiser 2010]; FatB [Reiser 2010]; FatC [Reiser 2010]; FatD [Reiser 2010]; fatty acyl-CoA synthetase [Reiser 2010]

Protein in Oryctolagus cuniculus: studied in [Gerritsen 1990, Uberti 2003]
Substrates and products in Oryctolagus cuniculus: ATP + oleate + CoA -> AMP + diphosphate + oleoyl-CoA [Gerritsen 1990]
Specific activity in Oryctolagus cuniculus: 1.19 µmol/min/mg [Uberti 2003]
Source tissue in Oryctolagus cuniculus: blood vessel endothelium (coronary microvessel, cell culture) [Gerritsen 1990]; aorta (highly expressed in vascular endothelium) [Uberti 2003]; endothelium (highly expressed in vascular endothelium of heart and aorta) [Uberti 2003]; heart (highly expressed in vascular endothelium) [Uberti 2003]; liver [Uberti 2003]
Subunits in Oryctolagus cuniculus: x * 81516, calculation from nucleotide sequence [Uberti 2003]
Molecular weight in Oryctolagus cuniculus: 81516 Da (x * 81516, calculation from nucleotide sequence) [Uberti 2003]
Purification in Oryctolagus cuniculus: partial [Uberti 2003]
Names used in Oryctolagus cuniculus: LCFACoAS [Uberti 2003]

Protein in Chaenocephalus aceratus / Notothenia coriiceps: studied in [Grove 2004]
Substrates and products in Chaenocephalus aceratus / Notothenia coriiceps: ATP + arachidonate + CoA -> AMP + diphosphate + arachidonoyl-CoA [Grove 2004]; ATP + docosahexaenoate + CoA -> AMP + diphosphate + docosahexaenoyl-CoA [Grove 2004]; ATP + eicosapentaenoate + CoA -> AMP + diphosphate + eicosapentaenoyl-CoA [Grove 2004]; ATP + linoleate + CoA -> AMP + diphosphate + linoleoyl-CoA [Grove 2004]; ATP + linolenate + CoA -> AMP + diphosphate + linolenoyl-CoA [Grove 2004]; ATP + oleate + CoA -> AMP + diphosphate + oleoyl-CoA [Grove 2004]; ATP + palmitate + CoA -> AMP + diphosphate + palmitoyl-CoA [Grove 2004]; ATP + palmitoleate + CoA -> AMP + diphosphate + palmitoleoyl-CoA [Grove 2004]
Localisation in Chaenocephalus aceratus / Notothenia coriiceps: mitochondrion [Grove 2004]
Source tissue in Chaenocephalus aceratus / Notothenia coriiceps: skeletal muscle [Grove 2004]

Protein in Pseudomonas chlororaphis: acsA (Q5CD72) (gene acsA) [Abe 2008]
Substrates and products in Pseudomonas chlororaphis: the enzyme also forms a carbon-nitrogen bond, reaction of EC 6.3.1 acid-ammonia (or amide) ligase, i.e. amide synthase, and EC 6.3.2 acid-amino acid ligase, i.e. peptide synthase, comprising the amino group of the cysteine and the carboxyl group of the acid, overview [Abe 2008]
Cofactors in Pseudomonas chlororaphis: ATP [Abe 2008]
Metals and ions in Pseudomonas chlororaphis: Mg2+ [Abe 2008]
pH optimum in Pseudomonas chlororaphis: 7.5 (assay at) [Abe 2008]
Temperature optimum in Pseudomonas chlororaphis: 20 °C (assay at) [Abe 2008]
Cloning in Pseudomonas chlororaphis: gene acsA, expression of His-tagged enzyme [Abe 2008]
Purification in Pseudomonas chlororaphis: recombinant His-tagged AcsA by nickel affinity chromatography [Abe 2008]
Names used in Pseudomonas chlororaphis: AcsA [Abe 2008]; Acyl-CoA synthetase [Abe 2008]; acyl-CoA synthetase belongs to the superfamily of adenylate-forming enzymes, whose three-dimensional structures are analogous to one another [Abe 2008]

Protein in Agrypnus binodulus: studied in [Inouye 2010]
Variants in Agrypnus binodulus: C343S (no luminescence enhancement) [Inouye 2010]; C343S/G344T (no luminescence enhancement) [Inouye 2010]; C343S/G344T/L345S (increase of luminescence activity to 100%) [Inouye 2010]; C343S/L345S (increase of luminescence activity) [Inouye 2010]; G344T (no luminescence enhancement) [Inouye 2010]; G344T/L345S (increase of luminescence activity to 27%) [Inouye 2010]; L216R (no luminescence enhancement) [Inouye 2010]; L345S (enhancement of luminescence) [Inouye 2010]
Names used in Agrypnus binodulus: Abll [Inouye 2010]; luciferase-like gene [Inouye 2010]

Protein in Caenorhabditis elegans: isozyme ACS-3, gene acs-3 [Mullaney 2010]
Function in Caenorhabditis elegans: malfunction (loss of ACS-3, a long-chain acyl-CoA synthase, causes enhanced intestinal lipid uptake, de novo fat synthesis, and accumulation of enlarged, neutral lipid-rich intestinal depots. Acs-3 mutant phenotypes require the nuclear hormone receptor NHR-25, a key regulator of Caenorhabditis elegans molting) [Mullaney 2010]; mutation of nhr-25 suppresses the fatty acid uptake phenotypes of acs-3(ft5) animals, overview [Mullaney 2010]; physiological function (regulation of Caenorhabditis elegans fat uptake and storage by acyl-CoA synthase-3 is dependent on NR5A family nuclear hormone receptor nhr-25, overview. ACS-3-derived long-chain fatty acyl-CoAs, perhaps incorporated into complex ligands such as phosphoinositides, modulate NHR-25 function, which in turn regulates an endocrine program of lipid uptake and synthesis) [Mullaney 2010]
Source tissue in Caenorhabditis elegans: adult (tissue expression patterns of acs-3, overview) [Mullaney 2010]; epidermal cell [Mullaney 2010]; larva (tissue expression patterns of acs-3, overview) [Mullaney 2010]; seam cell [Mullaney 2010]
Cloning in Caenorhabditis elegans: gene acs-3, expression as GFP-tagged protein in worm embryos [Mullaney 2010]
Names used in Caenorhabditis elegans: ACS-3 [Mullaney 2010]; acyl-CoA synthase-3 [Mullaney 2010]

Protein in Caulobacter vibrioides: studied in [Zalatan 2011]
Natural substrates and products in Caulobacter vibrioides: ATP + octadecanoate + CoA -> AMP + diphosphate + octadecanoyl-CoA [Zalatan 2011]
Cofactors in Caulobacter vibrioides: ATP [Zalatan 2011]
Metals and ions in Caulobacter vibrioides: Mg2+ (required) [Zalatan 2011]
KM in Caulobacter vibrioides: 0.061 mM for octadecanoate (pH 7.5, 30°C) [Zalatan 2011]
Specific activity in Caulobacter vibrioides: 0.00094 µmol/min/mg (oleoyl-CoA formation, pH 7.5, 30°C) [Zalatan 2011]
Function in Caulobacter vibrioides: fatty acid uptake rates in the organism, overview [Zalatan 2011]
pH optimum in Caulobacter vibrioides: 7.5 (assay at) [Zalatan 2011]
Temperature optimum in Caulobacter vibrioides: 30 °C [Zalatan 2011]
Names used in Caulobacter vibrioides: Long-chain acyl CoA synthetase [Zalatan 2011]

Protein in Zea mays: studied in [Olsen 1988]
Substrates and products in Zea mays: ATP + decanoate + CoA -> AMP + diphosphate + decanoyl-CoA [Olsen 1988]; ATP + laurate + CoA -> AMP + diphosphate + lauroyl-CoA [Olsen 1988]; ATP + long-chain carboxylic acid + CoA -> AMP + diphosphate + long-chain acyl-CoA (18:1) [Olsen 1988]; ATP + long-chain carboxylic acid + CoA -> AMP + diphosphate + long-chain acyl-CoA (no activity with 18:1 and 22:1 fatty acid) [Olsen 1988]; ATP + myristate + CoA -> AMP + diphosphate + myristoyl-CoA [Olsen 1988]; ATP + palmitate + CoA -> AMP + diphosphate + palmitoyl-CoA [Olsen 1988]
Localisation in Zea mays: glyoxysome [Olsen 1988]
Source tissue in Zea mays: seed [Olsen 1988]

Protein in Ulmus sp.: elm [Olsen 1988]
Substrates and products in Ulmus sp.: ATP + decanoate + CoA -> AMP + diphosphate + decanoyl-CoA [Olsen 1988]; ATP + laurate + CoA -> AMP + diphosphate + lauroyl-CoA [Olsen 1988]; ATP + long-chain carboxylic acid + CoA -> AMP + diphosphate + long-chain acyl-CoA (no activity with 18:1 and 22:1 fatty acid) [Olsen 1988]; ATP + myristate + CoA -> AMP + diphosphate + myristoyl-CoA [Olsen 1988]; ATP + palmitate + CoA -> AMP + diphosphate + palmitoyl-CoA [Olsen 1988]
Localisation in Ulmus sp.: glyoxysome [Olsen 1988]
Source tissue in Ulmus sp.: seed [Olsen 1988]

Protein in Pisum sativum: studied in [Thomas 1988]
Substrates and products in Pisum sativum: ATP + palmitate + CoA -> AMP + diphosphate + palmitoyl-CoA [Thomas 1988]
Metals and ions in Pisum sativum: Mg2+ (required) [Thomas 1988]
Localisation in Pisum sativum: mitochondrial outer membrane [Thomas 1988]; mitochondrion [Thomas 1988]
Source tissue in Pisum sativum: seed [Thomas 1988]

Protein in Babesia bovis: Q6QLU3 [Norimine 2006]
Source tissue in Babesia bovis: merozoite [Norimine 2006]
Molecular weight in Babesia bovis: 78000 Da (SDS-PAGE) [Norimine 2006]
Names used in Babesia bovis: ACS1 [Norimine 2006]; fatty acyl-CoA synthetase [Norimine 2006]; putative long-chain acyl-CoA synthetase [Norimine 2006]

Protein in Tribolium castaneum: red flour beetle [Day 2008]
Natural substrates and products in Tribolium castaneum: luciferase shows beetle luciferase may have arisen from a process of subfunctionalization as opposed to neofunctionalization early on in the evolution of the Elateroidea [Day 2008]
Cloning in Tribolium castaneum: DNA and amino acid sequence determination and analysis, phylogenetic analysis, luciferase-like paralogues are located in close proximity on a chromosome, overview [Day 2008]
Names used in Tribolium castaneum: fatty acyl-CoA synthetase [Day 2008]; luciferase-like protein [Day 2008]; the enzyme is a part of a larger AMP-forming superfamily [Day 2008]

Protein in Geobacillus thermodenitrificans NG80-2: studied in [Dong 2012]
Substrates and products in Geobacillus thermodenitrificans NG80-2: ATP + acetate + CoA -> AMP + diphosphate + acetyl-CoA (isoform Facl1 exhibits less than 10% activity and isoform Facl2 exhibits about 20% activity) [Dong 2012]; ATP + arachidonate + CoA -> AMP + diphosphate + arachidonoyl-CoA (isoform Facl1 exhibits about 40% activity and isoform Facl2 exhibits about 60% activity) [Dong 2012]; ATP + butyrate + CoA -> AMP + diphosphate + butyryl-CoA (isoform Facl1 exhibits about 20% activity and isoform Facl2 exhibits about 40% activity) [Dong 2012]; ATP + palmitate + CoA -> AMP + diphosphate + palmitoyl-CoA (most preferred substrate for isoform Facl2 (100% activity)) [Dong 2012]; unsaturated fatty acids such as 14:1, 16:1, 18:1, 22:1, 18:3(n-3), 20:3(n-6) fatty acids and arachidonic acid are no substrates of isoform Facl1 or Facl2 [Dong 2012]

Protein in Mycobacterium tuberculosis H37Rv: studied in [Rosen 2017]
Natural substrates and products in Mycobacterium tuberculosis H37Rv: ATP + a long-chain fatty acid + CoA -> AMP + diphosphate + a long-chain acyl-CoA [Rosen 2017]
Substrates and products in Mycobacterium tuberculosis H37Rv: ATP + laurate + CoA -> AMP + diphosphate + lauroyl-CoA (high activity) [Rosen 2017]; ATP + oleate + CoA -> AMP + diphosphate + oleoyl-CoA (high activity) [Rosen 2017]; ATP + palmitate + CoA -> AMP + diphosphate + palmitoyl-CoA (highest activity) [Rosen 2017]; the enzyme shows very low activity with acetate, propionate, butyrate, valerate, and caprylate [Rosen 2017]

References:
[Gerritsen 1990] Gerritsen, M.E.; Perry, C.A. Regulation of eicosanoid synthesis in microvessel endothelium: glucocorticoids do not affect arachidonyl CoA synthetase activity (1990), Biochim. Biophys. Acta, 1045, 174-179.
[Olsen 1988] Olsen, J.A.; Huang, A.H.C. Glyoxysomal acyl-CoA synthetase and oxidase from germinating elm, rape and maize seed (1988), Phytochemistry, 27, 1601-1603.
[Thomas 1988] Thomas, D.R.; Wood, C.; Masterson, C. Long-chain acyl CoA synthetase, carnitine and beta-oxidation in the pea-seed mitochondrion (1988), Planta, 173, 263-266.
[Beaumelle 1988] Beaumelle, B.D.; Vial, H.J. Acyl-CoA synthetase activity in Plasmodium knowlesi-infected erythrocytes displays peculiar substrate specificities (1988), Biochim. Biophys. Acta, 958, 1-9.
[Tomoda 1987] Tomoda, H.; Igarashi, K.; Omura, S. Inhibition of acyl-CoA synthetase by triacsins (1987), Biochim. Biophys. Acta, 921, 595-598.
[Hosaka 1981] Hosaka, K.; Mishina, M.; Kamiryo, T.; Numa, S. Long-chain acyl-CoA synthetase I and II from Candida lipolytica (1981), Methods Enzymol., 71, 325-333.
[Jiang 2001] Jiang, D.W.; Englund, P.T. Four Trypanosoma brucei fatty acyl-CoA synthetases: fatty acid specificity of the recombinant proteins (2001), Biochem. J., 358, 757-761.
[Uberti 2003] Uberti, M.A.; Pierce, J.; Weis, M.T. Molecular characterization of a rabbit long-chain fatty acyl CoA synthetase that is highly expressed in the vascular endothelium (2003), Biochim. Biophys. Acta, 1645, 193-204.
[Oba 2005] Oba, Y.; Sato, M.; Ojika, M.; Inouye, S. Enzymatic and genetic characterization of firefly luciferase and Drosophila CG6178 as a fatty acyl-CoA synthetase (2005), Biosci. Biotechnol. Biochem., 69, 819-828.
[Oba 2003] Oba, Y.; Ojika, M.; Inouye, S. Firefly luciferase is a bifunctional enzyme: ATP-dependent monooxygenase and a long chain fatty acyl-CoA synthetase (2003), FEBS Lett., 540, 251-254.
[Grove 2004] Grove, T.J.; Sidell, B.D. Fatty acyl CoA synthetase from Antarctic notothenioid fishes may influence substrate specificity of fat oxidation (2004), Comp. Biochem. Physiol. B, 139, 53-63.
[Jiang 2004] Jiang, D.W.; Werbovetz, K.A.; Varadhachary, A.; Cole, R.N.; Englund, P.T. Purification and identification of a fatty acyl-CoA synthetase from Trypanosoma brucei (2004), Mol. Biochem. Parasitol., 135, 149-152.
[Mercade 2006] Mercade, A.; Estelle, J.; Perez-Enciso, M.; Varona, L.; Silio, L.; Noguera, J.L.; Sanchez, A.; Folch, J.M. Characterization of the porcine acyl-CoA synthetase long-chain 4 gene and its association with growth and meat quality traits (2006), Anim. Genet., 37, 219-224.
[Norimine 2006] Norimine, J.; Ruef, B.J.; Palmer, G.H.; Knowles, D.P.; Herndon, D.R.; Rice-Ficht, A.C.; Brown, W.C. A novel 78-kDa fatty acyl-CoA synthetase (ACS1) of Babesia bovis stimulates memory CD4+ T lymphocyte responses in B. bovis-immune cattle (2006), Mol. Biochem. Parasitol., 147, 20-29.
[Abe 2008] Abe, T.; Hashimoto, Y.; Hosaka, H.; Tomita-Yokotani, K.; Kobayashi, M. Discovery of amide (peptide) bond synthetic activity in acyl-CoA synthetase (2008), J. Biol. Chem., 283, 11312-11321.
[Day 2008] Day, J.C.; Goodall, T.I.; Bailey, M.J. The evolution of the adenylate-forming protein family in beetles: Multiple luciferase gene paralogues in fireflies and glow-worms (2008), Mol. Phylogenet. Evol., 50, 93-101.
[Inouye 2010] Inouye, S. Firefly luciferase: an adenylate-forming enzyme for multicatalytic functions (2010), Cell. Mol. Life Sci., 67, 387-404.
[Reiser 2010] Reiser, K.; Davis, M.A.; Hynes, M.J. Aspergillus nidulans contains six possible fatty acyl-CoA synthetases with FaaB being the major synthetase for fatty acid degradation (2010), Arch. Microbiol., 192, 373-382.
[Zalatan 2011] Zalatan, F.; Black, P. Characterization of long-chain fatty acid uptake in Caulobacter crescentus (2011), Arch. Microbiol., 193, 479-487.
[Mullaney 2010] Mullaney, B.C.; Blind, R.D.; Lemieux, G.A.; Perez, C.L.; Elle, I.C.; Faergeman, N.J.; Van Gilst, M.R.; Ingraham, H.A.; Ashrafi, K. Regulation of C. elegans fat uptake and storage by acyl-CoA synthase-3 is dependent on NR5A family nuclear hormone receptor nhr-25 (2010), Cell Metab., 12, 398-410.
[Kang 2010] Kang, Y.; Zarzycki-Siek, J.; Walton, C.B.; Norris, M.H.; Hoang, T.T. Multiple FadD acyl-CoA synthetases contribute to differential fatty acid degradation and virulence in Pseudomonas aeruginosa (2010), PLoS ONE, 5, e13557.
[Dong 2012] Dong, Y.; Du, H.; Gao, C.; Ma, T.; Feng, L. Characterization of two long-chain fatty acid CoA ligases in the Gram-positive bacterium Geobacillus thermodenitrificans NG80-2 (2012), Microbiol. Res., 167, 602-607.
[Rosen 2017] Rosen, B.C.; Dillon, N.A.; Peterson, N.D.; Minato, Y.; Baughn, A.D. Long-chain fatty acyl coenzyme A ligase FadD2 mediates intrinsic pyrazinamide resistance in Mycobacterium tuberculosis (2017), Antimicrob. Agents Chemother., 61, e02130-16 .
[Zheng 2014] Zheng, M.; Huang, Y.; Zheng, L.; Sun, Z.; Wang, L. Cloning, expression and stress-respondent transcription of long-chain acyl-coenzyme A synthetase cDNA gene of Nannochloropsis gaditana and its involvement in the biosynthesis of eicosapentaenoic and decosahexaenoic acids (2014), Biotechnol. Lett., 36, 141-145 .
[Yu 2014] Yu, L.; Tan, X.; Jiang, B.; Sun, X.; Gu, S.; Han, T.; Hou, W. A peroxisomal long-chain acyl-CoA synthetase from Glycine max involved in lipid degradation (2014), PLoS ONE, 9, e100144 .